alpha-D-glucopyranosyl-(1&harr,2)-beta-D-fructofuranoside 6-phosphate (cpd34817) in ModelSEED biochemistry

formula C12H21O14P, charge -2, mass 420.263; SMILES O=P([O-])([O-])OC[C@H]1O[C@H](O[C@]2(CO)O[C@H](CO)[C@@H](O)[C@@H]2O)[C@H](O)[C@@H](O)[C@@H]1O; InChIKey WQQSIXKPRAUZJL-UGDNZRGBSA-L

Synonyms: beta-D-fructofuranosyl-(2&harr,1)-alpha-D-glucopyranoside 6-phosphate; beta-D-fructofuranosyl-(2<->1)-alpha-D-glucopyranoside 6-phosphate; sucrose 6G-phosphate

MetaCyc CPD-15716

Formed in:
- ATP + Sucrose <=> ADP + H+ + alpha-D-glucopyranosyl-(1&harr,2)-beta-D-fructofuranoside 6-phosphate (rxn41029)
- H+ [inside] + Sucrose [outside] + PTSH-PHOSPHORYLATED [inside] <=> Protein-Histidines [inside] + alpha-D-glucopyranosyl-(1&harr,2)-beta-D-fructofuranoside 6-phosphate [inside] (rxn43742, EC 2.7.1.211)
Consumed in:
- H2O + alpha-D-glucopyranosyl-(1&harr,2)-beta-D-fructofuranoside 6-phosphate <=> beta-D-Glucose 6-phosphate + beta-D-Fructose (rxn46963)